Automatic matches of the figure's words to Homo sapiens gene names (unchecked): CALCA, S100A12, ZMYM2, PAMR1, DTL, RAMP1, DCLK3, GNAS, GNAL, SEMA6A

Caption: The figure illustrates the mechanism of action of CGRP and the effect of pharmacological blockade of its receptor by monoclonal antibody in the peripheral trigeminovascular system. On the left, the release of CGRP by the peripheral trigeminal neuron is shown, followed by its binding to the RAMP1 receptor and subsequent activation of the GS protein-dependent transduction cascade, which results in increased nociception. On the right, the blockade of this pathway is demonstrated by the binding of the anti-CGRP receptor monoclonal antibody to the CLR/RAMP1 complex, resulting in the non-activation of the Gs protein-mediated transduction cascade. Created with BioRender
Paper: Neuroinflammation and RAMP1: the Role of the Peripheral and Central Nervous System in Tumor Progression. Pedro Daniel Moumesso  Cavalcante, et al. Cell Biochem Biophys. 2026 Feb 6;84(2). PMC13233887, F3
Pathway figure: Figure illustrates the mechanism of action of CGRP and the effect of pharmacological blockade of its receptor by monoclonal antibody in the peripheral trigeminovascular system
